Relations of Homo sapiens TMEM234 in Comparative Toxicogenomics Database, through Pathway Commons

TMEM234 is affected by 1-Hydroxypyrene [PMID 21854004]; 2-palmitoylglycerol [PMID 37199045]; N(alpha)-methyl-L-tryptophan [PMID 31054353]; acrylamide [PMID 28959563, 32763439]; aflatoxin B1 [PMID 27153756]; all-trans-retinoic acid [PMID 33167477]; aristolochic acid A [PMID 33212167]; cisplatin [PMID 27392435]; copper(II) sulfate [PMID 19549813]; doxorubicin [PMID 29803840]; methyl methanesulfonate [PMID 21527772, 23649840]; ozone [PMID 35430440]; valproic acid [PMID 29154799].